2-deoxyglucose-6-phosphate phosphatase 2 (DOG2, YHR043C, UniProt P38773); also called 2-DOG-6-P 2, 2-deoxyglucose-6-phosphatase 2

Organism: Saccharomyces cerevisiae S288C
EC: 3.1.3.68
Location: Cytoplasmic
General function: Involved in catalytic activity
Specific function: Active on 2-DOG-6P, not very active on fructose-1p

Metabolites
2-deoxy-D-glucose; 2-deoxy-D-glucose 6-phosphate; water; phosphate

Gene Ontology
Function: hydrolase activity; catalytic activity
Process: metabolic process

References
PMID 8553694, PMID 8091229, PMID 14562106